P2ry2 (MGI:MGI:105107)
Organism: Mus musculus
Type: Gene Ontology causal activity model

Annotated activities:
- P2ry2 acts causally upstream of or within positive regulation of mucus secretion [PMID 17728398]